Heme biosynthesis
Source: PANTHER, through Pathway Commons. Organism: Homo sapiens.
The pairs below are inferred automatically from reactions and complexes. Any citations are for those, not for the pair itself.

Network:
ALAD catalyses a step that precedes the step catalysed by HMBS [PMID 457661, 2875434, 6769048, 7354069, 7354072, 10706561 and 4 more].
CPOX catalyses a step that precedes the step catalysed by PPOX [PMID 666752, 8159699, 8771201, 16176984, 16258391, 23467411].
PPOX catalyses a step that precedes the step catalysed by FECH [PMID 8276824, 8771201].
RSAD1 catalyses a step that precedes the step catalysed by PPOX.
UROD catalyses a step that precedes the step catalysed by CPOX [PMID 3015909, 8159699, 8407975, 14633982]; RSAD1.
protoporphyrin is consumed under control of FECH.
protoporphyrinogen is consumed under control of PPOX.
coproporphyrinogen III is consumed under control of CPOX [PMID 19339664]; RSAD1.
porphobilinogen is consumed under control of HMBS.
iron(2+) is consumed under control of FECH [PMID 3327432, 8276824, 11175906].
glutamate(2-) is consumed under control of EARS2, EPRS1, QARS1.
S-adenosyl-L-methionine is used to produce precorrin-2.
protoporphyrin is used to produce ferroheme b.
protoporphyrinogen is used to produce protoporphyrin.
coproporphyrinogen III is used to produce hydrogen peroxide, protoporphyrinogen.
porphobilinogen is used to produce ammonia, preuroporphyrinogen.
sirohydrochlorin is used to produce siroheme.
iron(2+) is used to produce ferroheme b [PMID 7983009]; siroheme.
glutamate(2-) is used to produce adenosine 5'-monophosphate.
precorrin-2 is used to produce sirohydrochlorin.
ALAD controls production of porphobilinogen.
CPOX controls production of protoporphyrinogen [PMID 11248690, 19339664]; hydrogen peroxide.
Each of EARS2, EPRS1, QARS1 controls production of adenosine 5'-monophosphate.
FECH controls production of ferroheme b.
HMBS controls production of ammonia, preuroporphyrinogen.
PPOX controls production of protoporphyrin.
RSAD1 controls production of hydrogen peroxide, protoporphyrinogen.
UROD controls production of coproporphyrinogen III.
Each of protoporphyrin, sirohydrochlorin reacts with iron(2+).

Genes (10): ALAD, CPOX, EARS2, EPRS1, FECH, HMBS, PPOX, QARS1, RSAD1, UROD
Small molecules (15): S-adenosyl-L-methionine; adenosine 5'-monophosphate; ammonia; coproporphyrinogen III; ferroheme b; glutamate(2-); hydrogen peroxide; iron(2+); porphobilinogen; precorrin-2; preuroporphyrinogen; protoporphyrin; protoporphyrinogen; siroheme; sirohydrochlorin